Relations of Homo sapiens MIR146B in Comparative Toxicogenomics Database, through Pathway Commons

MIR146B is affected by Arsenic Trioxide [PMID 22072212]; Resveratrol [PMID 20637737]; all-trans-retinoic acid [PMID 23284745]; atorvastatin [PMID 20524934]; atrazine [PMID 36498866]; benzo[a]pyrene [PMID 27901495]; cadmium dichloride [PMID 27510461]; enalapril [PMID 20524934]; hydrogen peroxide [PMID 26339600]; manganese(II) chloride [PMID 28986288]; medroxyprogesterone acetate [PMID 22543862]; ochratoxin A [PMID 30428381]; potassium bromate [PMID 30559759]; progesterone [PMID 22950660]; sodium arsenite [PMID 24431212]; telmisartan [PMID 20524934].